# 3 beta-hydroxysteroid dehydrogenase/Delta 5-->4-isomerase type 2 (gene HSD3B2, UniProt P26439, HMDBP04404, locus 1p13.1); also called 3 beta-hydroxysteroid dehydrogenase/Delta 5-->4-isomerase type II, 3-beta-HSD II, 3-beta-hydroxy-5-ene steroid dehydrogenase, 3-beta-hydroxy-Delta(5)-steroid dehydrogenase, Delta-5-3-ketosteroid isomerase, Progesterone reductase, Steroid Delta-isomerase, Hydroxy-delta-5-steroid dehydrogenase, 3 beta-and steroid delta-isomerase 2, isoform CRA_a, 3-beta-HSD adrenal and gonadal type

Organism: Homo sapiens
EC: 1.1.1.145, 5.3.3.1
Location: Endoplasmic reticulum membrane; Mitochondrion membrane; Single-pass membrane protein; Single-pass membrane protein
General function: Involved in 3-beta-hydroxy-delta5-steroid dehydrogenase activity
Specific function: 3-beta-HSD is a bifunctional enzyme, that catalyzes the oxidative conversion of Delta(5)-ene-3-beta-hydroxy steroid, and the oxidative conversion of ketosteroids. The 3-beta-HSD enzymatic system plays a crucial role in the biosynthesis of all classes of hormonal steroids.
Domains: 3Beta_HSD (PF01073)

## Reactions
A 3-beta-hydroxy-Delta(5)-steroid + NAD = a 3-oxo-Delta(5)-steroid + NADH (experimental data)
A 3-oxo-Delta(5)-steroid = a 3-oxo-Delta(4)-steroid (experimental data)
reaction R01837 (experimental data)
reaction R02216 (experimental data)
reaction R02499 (experimental data)
reaction R02840 (experimental data)
reaction R03327 (experimental data)
reaction R04163 (experimental data)
reaction R04678 (experimental data)
reaction R04849 (experimental data)

## Pathways
11-beta-hydroxylase deficiency (CYP11B1) (SMP00575); 17-alpha-hydroxylase deficiency (CYP17) (SMP00566); 21-hydroxylase deficiency (CYP21) (SMP00576); 3-Beta-Hydroxysteroid Dehydrogenase Deficiency (SMP00718); Adrenal Hyperplasia Type 3 or Congenital Adrenal Hyperplasia due to 21-hydroxylase Deficiency (SMP00373); Adrenal Hyperplasia Type 5 or Congenital Adrenal Hyperplasia due to 17 Alpha-hydroxylase Deficiency (SMP00372); Apparent mineralocorticoid excess syndrome (SMP00717); Congenital Lipoid Adrenal Hyperplasia (CLAH) or Lipoid CAH (SMP00371); Corticosterone methyl oxidase I deficiency (CMO I) (SMP00577); Corticosterone methyl oxidase II deficiency - CMO II (SMP00578); steroid biosynthesis; Steroid hormone biosynthesis (map00140); Steroidogenesis (SMP00130)

## Associated metabolites
Trilostane (PMID 1944305, 8809191, 2268554, 6362415, 7989460, 7996177, 18991633); Androstenedione; Cortexolone; Deoxycorticosterone; Cortisol; Dehydroepiandrosterone; NADP; NADPH; Testosterone; Pregnenolone; 16a-Hydroxydehydroisoandrosterone; 17a-Hydroxypregnenolone; 17-Hydroxyprogesterone; NAD; NADH; Progesterone; Testosterone sulfate; Campesterol; 5-Androstenediol; 21-Hydroxypregnenolone; 11b,17a,21-Trihydroxypreg-nenolone; 17alpha,21-Dihydroxypregnenolone; 16a-Hydroxyandrost-4-ene-3,17-dione; Hydrogen Ion

## Gene Ontology
Biological process: androgen biosynthetic process; glucocorticoid biosynthetic process; mineralocorticoid biosynthetic process; small molecule metabolic process
Cellular component: integral to membrane; mitochondrial inner membrane; mitochondrial intermembrane space; smooth endoplasmic reticulum membrane
Function: binding; catalytic activity; oxidoreductase activity; oxidoreductase activity, acting on ch-oh group of donors; isomerase activity; intramolecular oxidoreductase activity; steroid dehydrogenase activity; steroid dehydrogenase activity, acting on the ch-oh group of donors, nad or nadp as acceptor; 3-beta-hydroxy-delta5-steroid dehydrogenase activity; oxidoreductase activity, acting on the ch-oh group of donors, nad or nadp as acceptor; intramolecular oxidoreductase activity, transposing c=c bonds; steroid delta-isomerase activity
Molecular function: 3-beta-hydroxy-delta5-steroid dehydrogenase activity; nucleotide binding; steroid delta-isomerase activity
Process: metabolic process; primary metabolic process; physiological process; metabolism; lipid metabolic process; steroid metabolic process; steroid biosynthetic process; cellular lipid metabolism; primary metabolism; lipid metabolism; steroid metabolism; steroid biosynthesis

## References
PMID 15489334, PMID 16710414, PMID 17974005, PMID 12477932, PMID 1741954, PMID 1944309, PMID 7588414, PMID 1363812, PMID 14764797, PMID 8316254, PMID 7833923, PMID 8126127, PMID 7962268, PMID 8185809, PMID 8060486, PMID 7893703, PMID 7633426, PMID 7633460, PMID 7608265, PMID 9719627, PMID 10599696, PMID 10651755, PMID 10843183, PMID 12050213